C8x-C8y:*-S4a:C8y+N4x-C8y+N4x
KEGG reaction class RC03325 (atom-type changes at the reaction centre, the different atoms and the matched atoms)

[Substrate-product pairs]
* L-Histidine / S-(L-Histidin-5-yl)-L-cysteine S-oxide

[Reactions]
* L-Histidine + L-Cysteine + Oxygen <=> S-(L-Histidin-5-yl)-L-cysteine S-oxide + H2O (R11015)
